sult3st3 (ZFIN:ZDB-GENE-060503-628)
GO-CAM causal activity model. Organism: Danio rerio.

Annotated activities:
- sult3st3 has sulfotransferase activity [PMID 22360938]